EC 5.1.3.43: sulfoquinovose mutarotase

Reaction catalysed:
- 6-sulfo-alpha-D-quinovose = 6-sulfo-beta-D-quinovose
Comments:
- The enzyme is found in bacteria that possess sulfoglycolytic pathways.
- The enzyme can also act on other aldohexoses such as D-galactose, D-glucose, D-glucose-6-phosphate, and D-glucuronate, but with lower efficiency.
- Does not act on D-mannose.
Class: Isomerases (EC 5.-.-.-) > Racemases and epimerases (EC 5.1.-.-) > Acting on carbohydrates and derivatives (EC 5.1.3.-)
Rhea reactions: 6-sulfo-alpha-D-quinovose = 6-sulfo-beta-D-quinovose (RHEA:59228)
Pathways recorded on its proteins:
- Carbohydrate metabolism; hexose metabolism (2)

Swiss-Prot proteins (2 in 2 organisms):
- Escherichia coli (strain K12): yihR (P32139)
- Herbaspirillum seropedicae: Hsc_3767 (P0DYA1)
